Reaction: alpha-D-ribofuranose 5-phosphate (MNXM1363910) + (R)-acetoin (MNXM664) = 2 H(+) (MNXM1) + 1-deoxy-D-altro-heptulose 7-phosphate (MNXM4231) + acetaldehyde (MNXM75)
Mass and charge balanced.

The same reaction in each source database:
- ModelSEED: (R)-Acetoin + alpha-D-Ribose 5-phosphate = Acetaldehyde + 1-Deoxy-D-altro-heptulose 7-phosphate

Names: 3-Hydroxybutan-2-one:D-ribose-5-phosphate aldehydetransferase; R02345; acetoin--ribose-5-phosphate transaldolase
EC numbers: 2.2.1.4 (acetoin--ribose-5-phosphate transaldolase)
Source identifiers: ModelSEED rxn15320
MetaNetX MNXR173290
